11-nor-delta(9)-tetrahydrocannabinol-9-carboxylic acid (part 2 of 2)
Homo sapiens, Comparative Toxicogenomics Database, MeSH C016780

- [Cannabinoids results in increased abundance of 11-nor-delta(9)-tetrahydrocannabinol-9-carboxylic acid] which affects the methylation of LOXHD1 gene (PMID 30521419)
- [Cannabinoids results in increased abundance of 11-nor-delta(9)-tetrahydrocannabinol-9-carboxylic acid] which affects the methylation of LPAR2 gene (PMID 30521419)
- [Cannabinoids results in increased abundance of 11-nor-delta(9)-tetrahydrocannabinol-9-carboxylic acid] which affects the methylation of LPAR3 gene (PMID 30521419)
- [Cannabinoids results in increased abundance of 11-nor-delta(9)-tetrahydrocannabinol-9-carboxylic acid] which affects the methylation of LRRC14B gene (PMID 30521419)
- [Cannabinoids results in increased abundance of 11-nor-delta(9)-tetrahydrocannabinol-9-carboxylic acid] which affects the methylation of MAD1L1 gene (PMID 30521419)
- [Cannabinoids results in increased abundance of 11-nor-delta(9)-tetrahydrocannabinol-9-carboxylic acid] which affects the methylation of MAP3K13 gene (PMID 30521419)
- [Cannabinoids results in increased abundance of 11-nor-delta(9)-tetrahydrocannabinol-9-carboxylic acid] which affects the methylation of MAP3K5 gene (PMID 30521419)
- [Cannabinoids results in increased abundance of 11-nor-delta(9)-tetrahydrocannabinol-9-carboxylic acid] which affects the methylation of MAP3K6 gene (PMID 30521419)
- [Cannabinoids results in increased abundance of 11-nor-delta(9)-tetrahydrocannabinol-9-carboxylic acid] which affects the methylation of MAPK12 gene (PMID 30521419)
- [Cannabinoids results in increased abundance of 11-nor-delta(9)-tetrahydrocannabinol-9-carboxylic acid] which affects the methylation of MAPK8IP3 gene (PMID 30521419)
- [Cannabinoids results in increased abundance of 11-nor-delta(9)-tetrahydrocannabinol-9-carboxylic acid] which affects the methylation of MCPH1 gene (PMID 30521419)
- [Cannabinoids results in increased abundance of 11-nor-delta(9)-tetrahydrocannabinol-9-carboxylic acid] which affects the methylation of MKNK2 gene (PMID 30521419)
- [Cannabinoids results in increased abundance of 11-nor-delta(9)-tetrahydrocannabinol-9-carboxylic acid] which affects the methylation of MOB1A gene (PMID 30521419)
- [Cannabinoids results in increased abundance of 11-nor-delta(9)-tetrahydrocannabinol-9-carboxylic acid] which affects the methylation of MYH10 gene (PMID 30521419)
- [Cannabinoids results in increased abundance of 11-nor-delta(9)-tetrahydrocannabinol-9-carboxylic acid] which affects the methylation of MYH14 gene (PMID 30521419)
- [Cannabinoids results in increased abundance of 11-nor-delta(9)-tetrahydrocannabinol-9-carboxylic acid] which affects the methylation of MYLK gene (PMID 30521419)
- [Cannabinoids results in increased abundance of 11-nor-delta(9)-tetrahydrocannabinol-9-carboxylic acid] which affects the methylation of NAT8L gene (PMID 30521419)
- [Cannabinoids results in increased abundance of 11-nor-delta(9)-tetrahydrocannabinol-9-carboxylic acid] which affects the methylation of NCOR2 gene (PMID 30521419)
- [Cannabinoids results in increased abundance of 11-nor-delta(9)-tetrahydrocannabinol-9-carboxylic acid] which affects the methylation of NFATC2 gene (PMID 30521419)
- [Cannabinoids results in increased abundance of 11-nor-delta(9)-tetrahydrocannabinol-9-carboxylic acid] which affects the methylation of NRBP2 gene (PMID 30521419)
- [Cannabinoids results in increased abundance of 11-nor-delta(9)-tetrahydrocannabinol-9-carboxylic acid] which affects the methylation of NTRK1 gene (PMID 30521419)
- [Cannabinoids results in increased abundance of 11-nor-delta(9)-tetrahydrocannabinol-9-carboxylic acid] which affects the methylation of OCLN gene (PMID 30521419)
- [Cannabinoids results in increased abundance of 11-nor-delta(9)-tetrahydrocannabinol-9-carboxylic acid] which affects the methylation of P2RX1 gene (PMID 30521419)
- [Cannabinoids results in increased abundance of 11-nor-delta(9)-tetrahydrocannabinol-9-carboxylic acid] which affects the methylation of PARD6G gene (PMID 30521419)
- [Cannabinoids results in increased abundance of 11-nor-delta(9)-tetrahydrocannabinol-9-carboxylic acid] which affects the methylation of PATJ gene (PMID 30521419)
- [Cannabinoids results in increased abundance of 11-nor-delta(9)-tetrahydrocannabinol-9-carboxylic acid] which affects the methylation of PDGFRA gene (PMID 30521419)
- [Cannabinoids results in increased abundance of 11-nor-delta(9)-tetrahydrocannabinol-9-carboxylic acid] which affects the methylation of PER1 gene (PMID 30521419)
- [Cannabinoids results in increased abundance of 11-nor-delta(9)-tetrahydrocannabinol-9-carboxylic acid] which affects the methylation of PIAS2 gene (PMID 30521419)
- [Cannabinoids results in increased abundance of 11-nor-delta(9)-tetrahydrocannabinol-9-carboxylic acid] which affects the methylation of PIAS4 gene (PMID 30521419)
- [Cannabinoids results in increased abundance of 11-nor-delta(9)-tetrahydrocannabinol-9-carboxylic acid] which affects the methylation of PIK3R2 gene (PMID 30521419)
- [Cannabinoids results in increased abundance of 11-nor-delta(9)-tetrahydrocannabinol-9-carboxylic acid] which affects the methylation of PIP5K1C gene (PMID 30521419)
- [Cannabinoids results in increased abundance of 11-nor-delta(9)-tetrahydrocannabinol-9-carboxylic acid] which affects the methylation of PLEKHG5 gene (PMID 30521419)
- [Cannabinoids results in increased abundance of 11-nor-delta(9)-tetrahydrocannabinol-9-carboxylic acid] which affects the methylation of PLEKHN1 gene (PMID 30521419)
- [Cannabinoids results in increased abundance of 11-nor-delta(9)-tetrahydrocannabinol-9-carboxylic acid] which affects the methylation of PMEPA1 gene (PMID 30521419)
- [Cannabinoids results in increased abundance of 11-nor-delta(9)-tetrahydrocannabinol-9-carboxylic acid] which affects the methylation of PPP2R2A gene (PMID 30521419)
- [Cannabinoids results in increased abundance of 11-nor-delta(9)-tetrahydrocannabinol-9-carboxylic acid] which affects the methylation of PPP2R2B gene (PMID 30521419)
- [Cannabinoids results in increased abundance of 11-nor-delta(9)-tetrahydrocannabinol-9-carboxylic acid] which affects the methylation of PPP2R2C gene (PMID 30521419)
- [Cannabinoids results in increased abundance of 11-nor-delta(9)-tetrahydrocannabinol-9-carboxylic acid] which results in increased methylation of PRDM16 gene (PMID 30521419)
- [Cannabinoids results in increased abundance of 11-nor-delta(9)-tetrahydrocannabinol-9-carboxylic acid] which affects the methylation of PRKACA gene (PMID 30521419)
- [Cannabinoids results in increased abundance of 11-nor-delta(9)-tetrahydrocannabinol-9-carboxylic acid] which affects the methylation of PRKCQ gene (PMID 30521419)
- [Cannabinoids results in increased abundance of 11-nor-delta(9)-tetrahydrocannabinol-9-carboxylic acid] which affects the methylation of PRKCZ gene (PMID 30521419)
- [Cannabinoids results in increased abundance of 11-nor-delta(9)-tetrahydrocannabinol-9-carboxylic acid] which affects the methylation of PRKG1 gene (PMID 30521419)
- [Cannabinoids results in increased abundance of 11-nor-delta(9)-tetrahydrocannabinol-9-carboxylic acid] which affects the methylation of PTGIR gene (PMID 30521419)
- [Cannabinoids results in increased abundance of 11-nor-delta(9)-tetrahydrocannabinol-9-carboxylic acid] which results in decreased methylation of PTPRN2 gene (PMID 30521419)
- [Cannabinoids results in increased abundance of 11-nor-delta(9)-tetrahydrocannabinol-9-carboxylic acid] which affects the methylation of PWWP2B gene (PMID 30521419)
- [Cannabinoids results in increased abundance of 11-nor-delta(9)-tetrahydrocannabinol-9-carboxylic acid] which affects the methylation of RAC3 gene (PMID 30521419)
- [Cannabinoids results in increased abundance of 11-nor-delta(9)-tetrahydrocannabinol-9-carboxylic acid] which affects the methylation of RAPGEF2 gene (PMID 30521419)
- [Cannabinoids results in increased abundance of 11-nor-delta(9)-tetrahydrocannabinol-9-carboxylic acid] which affects the methylation of RARA gene (PMID 30521419)
- [Cannabinoids results in increased abundance of 11-nor-delta(9)-tetrahydrocannabinol-9-carboxylic acid] which affects the methylation of RASGRF2 gene (PMID 30521419)
- [Cannabinoids results in increased abundance of 11-nor-delta(9)-tetrahydrocannabinol-9-carboxylic acid] which affects the methylation of RET gene (PMID 30521419)
- [Cannabinoids results in increased abundance of 11-nor-delta(9)-tetrahydrocannabinol-9-carboxylic acid] which affects the methylation of RPS6KA2 gene (PMID 30521419)
- [Cannabinoids results in increased abundance of 11-nor-delta(9)-tetrahydrocannabinol-9-carboxylic acid] which affects the methylation of RPS6KA5 gene (PMID 30521419)
- [Cannabinoids results in increased abundance of 11-nor-delta(9)-tetrahydrocannabinol-9-carboxylic acid] which affects the methylation of RYR1 gene (PMID 30521419)
- [Cannabinoids results in increased abundance of 11-nor-delta(9)-tetrahydrocannabinol-9-carboxylic acid] which affects the methylation of SHANK2 gene (PMID 30521419)
- [Cannabinoids results in increased abundance of 11-nor-delta(9)-tetrahydrocannabinol-9-carboxylic acid] which affects the methylation of SHH gene (PMID 30521419)
- [Cannabinoids results in increased abundance of 11-nor-delta(9)-tetrahydrocannabinol-9-carboxylic acid] which affects the methylation of SHROOM1 gene (PMID 30521419)
- [Cannabinoids results in increased abundance of 11-nor-delta(9)-tetrahydrocannabinol-9-carboxylic acid] which affects the methylation of SLC1A7 gene (PMID 30521419)
- [Cannabinoids results in increased abundance of 11-nor-delta(9)-tetrahydrocannabinol-9-carboxylic acid] which affects the methylation of SPATA21 gene (PMID 30521419)
- [Cannabinoids results in increased abundance of 11-nor-delta(9)-tetrahydrocannabinol-9-carboxylic acid] which affects the methylation of SPIRE2 gene (PMID 30521419)
- [Cannabinoids results in increased abundance of 11-nor-delta(9)-tetrahydrocannabinol-9-carboxylic acid] which affects the methylation of TAOK1 gene (PMID 30521419)
- [Cannabinoids results in increased abundance of 11-nor-delta(9)-tetrahydrocannabinol-9-carboxylic acid] which affects the methylation of TAOK3 gene (PMID 30521419)
- [Cannabinoids results in increased abundance of 11-nor-delta(9)-tetrahydrocannabinol-9-carboxylic acid] which affects the methylation of TBXA2R gene (PMID 30521419)
- [Cannabinoids results in increased abundance of 11-nor-delta(9)-tetrahydrocannabinol-9-carboxylic acid] which affects the methylation of TBXAS1 gene (PMID 30521419)
- [Cannabinoids results in increased abundance of 11-nor-delta(9)-tetrahydrocannabinol-9-carboxylic acid] which affects the methylation of TCF7L1 gene (PMID 30521419)
- [Cannabinoids results in increased abundance of 11-nor-delta(9)-tetrahydrocannabinol-9-carboxylic acid] which affects the methylation of TEAD3 gene (PMID 30521419)
- [Cannabinoids results in increased abundance of 11-nor-delta(9)-tetrahydrocannabinol-9-carboxylic acid] which affects the methylation of TELO2 gene (PMID 30521419)
- [Cannabinoids results in increased abundance of 11-nor-delta(9)-tetrahydrocannabinol-9-carboxylic acid] which affects the methylation of TJP3 gene (PMID 30521419)
- [Cannabinoids results in increased abundance of 11-nor-delta(9)-tetrahydrocannabinol-9-carboxylic acid] which affects the methylation of TNRC18 gene (PMID 30521419)
- [Cannabinoids results in increased abundance of 11-nor-delta(9)-tetrahydrocannabinol-9-carboxylic acid] which affects the methylation of TRAF4 gene (PMID 30521419)
- [Cannabinoids results in increased abundance of 11-nor-delta(9)-tetrahydrocannabinol-9-carboxylic acid] which affects the methylation of TRAPPC9 gene (PMID 30521419)
- [Cannabinoids results in increased abundance of 11-nor-delta(9)-tetrahydrocannabinol-9-carboxylic acid] which affects the methylation of TUBB4A gene (PMID 30521419)
- [Cannabinoids results in increased abundance of 11-nor-delta(9)-tetrahydrocannabinol-9-carboxylic acid] which affects the methylation of UGT1A1 gene (PMID 30521419)
- [Cannabinoids results in increased abundance of 11-nor-delta(9)-tetrahydrocannabinol-9-carboxylic acid] which affects the methylation of UGT1A10 gene (PMID 30521419)
- [Cannabinoids results in increased abundance of 11-nor-delta(9)-tetrahydrocannabinol-9-carboxylic acid] which affects the methylation of UGT1A3 gene (PMID 30521419)
- [Cannabinoids results in increased abundance of 11-nor-delta(9)-tetrahydrocannabinol-9-carboxylic acid] which affects the methylation of UGT1A4 gene (PMID 30521419)
- [Cannabinoids results in increased abundance of 11-nor-delta(9)-tetrahydrocannabinol-9-carboxylic acid] which affects the methylation of UGT1A5 gene (PMID 30521419)
- [Cannabinoids results in increased abundance of 11-nor-delta(9)-tetrahydrocannabinol-9-carboxylic acid] which affects the methylation of UGT1A6 gene (PMID 30521419)
- [Cannabinoids results in increased abundance of 11-nor-delta(9)-tetrahydrocannabinol-9-carboxylic acid] which affects the methylation of UGT1A7 gene (PMID 30521419)
- [Cannabinoids results in increased abundance of 11-nor-delta(9)-tetrahydrocannabinol-9-carboxylic acid] which affects the methylation of UGT1A8 gene (PMID 30521419)
- [Cannabinoids results in increased abundance of 11-nor-delta(9)-tetrahydrocannabinol-9-carboxylic acid] which affects the methylation of UGT1A9 gene (PMID 30521419)
- [Cannabinoids results in increased abundance of 11-nor-delta(9)-tetrahydrocannabinol-9-carboxylic acid] which affects the methylation of UGT2A1 gene (PMID 30521419)
- [Cannabinoids results in increased abundance of 11-nor-delta(9)-tetrahydrocannabinol-9-carboxylic acid] which affects the methylation of UGT2A2 gene (PMID 30521419)
- [Cannabinoids results in increased abundance of 11-nor-delta(9)-tetrahydrocannabinol-9-carboxylic acid] which affects the methylation of VHL gene (PMID 30521419)
- [Cannabinoids results in increased abundance of 11-nor-delta(9)-tetrahydrocannabinol-9-carboxylic acid] which affects the methylation of VSTM2L gene (PMID 30521419)
- [Cannabinoids results in increased abundance of 11-nor-delta(9)-tetrahydrocannabinol-9-carboxylic acid] which affects the methylation of VWF gene (PMID 30521419)
- [Cannabinoids results in increased abundance of 11-nor-delta(9)-tetrahydrocannabinol-9-carboxylic acid] which affects the methylation of WNT10A gene (PMID 30521419)
- [Cannabinoids results in increased abundance of 11-nor-delta(9)-tetrahydrocannabinol-9-carboxylic acid] which affects the methylation of WNT3A gene (PMID 30521419)
- [Cannabinoids results in increased abundance of 11-nor-delta(9)-tetrahydrocannabinol-9-carboxylic acid] which affects the methylation of WNT5A gene (PMID 30521419)
- [Cannabinoids results in increased abundance of 11-nor-delta(9)-tetrahydrocannabinol-9-carboxylic acid] which affects the methylation of WNT9A gene (PMID 30521419)
- [Cannabinoids results in increased abundance of 11-nor-delta(9)-tetrahydrocannabinol-9-carboxylic acid] which affects the methylation of WWTR1 gene (PMID 30521419)
- [Cannabinoids results in increased abundance of 11-nor-delta(9)-tetrahydrocannabinol-9-carboxylic acid] which affects the methylation of YES1 gene (PMID 30521419)
- [Cannabinoids results in increased abundance of 11-nor-delta(9)-tetrahydrocannabinol-9-carboxylic acid] which affects the methylation of YIPF4 gene (PMID 30521419)
- [Cannabinoids results in increased abundance of 11-nor-delta(9)-tetrahydrocannabinol-9-carboxylic acid] which affects the methylation of YWHAE gene (PMID 30521419)

Effects on cell and tissue processes:
- [Cannabinoids results in increased abundance of 11-nor-delta(9)-tetrahydrocannabinol-9-carboxylic acid] which affects DNA methylation on cytosine within a CG sequence, in Semen, Spermatozoa (PMID 30521419)
- [Cannabinoids results in increased abundance of 11-nor-delta(9)-tetrahydrocannabinol-9-carboxylic acid] which results in decreased spermatogenesis, in Semen, Spermatozoa (PMID 30521419)
